Emerging concepts in the regulation of hematopoiesis by inflammatory signaling
Regulation of Stress-Induced Hematopoiesis. Jimmy L. Zhao, et al. Curr Opin Hematol. ;22(4):286-292. PMC4573392, F1

Emerging concepts in the regulation of hematopoiesis by inflammatory signaling. A. Complex paracrine and autocrine signaling within HSPCs and between bone marrow stromal cells. IL-6 is produced by ST-HSCs and MPPs upon LPS stimulation and by MSCs upon IFNγ stimulation; G-CSF is produced by endothelial cells upon LPS stimulation; IL-6, IFNγ and G-CSF stimulate myelopoiesis via paracrine and/or autocrine signaling. B. An expanding list of PAMPs, DAMPs and cytokines with direct effects on HSPCs. C. Cytokines such as M-CSF and EPO can instruct lineage choice of uncommitted HSPCs by promoting lineage-specific transcriptional factor while suppressing the alternative cell fates. D. Inflammatory molecules, including TLR agonists, TNFα, IFNα and IFNγ, promote embryonic HSC cell fate specification from hemogenic endothelium through NF-κB, Stat3 and Notch pathway.

Candidate Homo sapiens genes, from OCR of the figure and alias matching: IFNG, STAT3, EPO, MSC
Candidate Mus musculus genes, from OCR of the figure and alias matching: Ifng, Ifna, Stat3, Epo, Msc
